Automatic matches of the figure's words to Homo sapiens gene names (unchecked): PLCE1, CA1, PLCD4, PLCB4, PLCB2, NMUR1, PLCB1, CA2, PLCD1, PLCG1, PLCG2, PLCB3, PLCD3, PLCZ1, CAT

Caption: (A) PLC/IP3-mediated Ca2+ release signaling pathway in astrocytes. Following upstimulation of GPCRs, IP3 is liberated following the activation of PLC astrocytes. Astrocytes then release Ca2+ from internal stores through the opening of IP3R ion channels. (B) The astrocytic process together with pre- and post-synaptic regions of neurons constitutes a synapse – that is, a tripartite synapse. The local microdomains of astrocytic processes can be excited by neuronal activity through glutamate or other neurotransmitters released from the synaptic cleft by activating GPCRs. Ca2+ release from internal stores can mediate glutamate or other chemical transmitter release, a process called ‘gliotransmission’, which signals back to the neuron by activating neuronal receptors through the tripartite synapse.DAG: Diacyl glycerol; ER: Endoplasmic reticulum; GPCR: G-protein coupled receptor; IP3: Inositol 1,4,5-trisphosphate; IP3R: Inositol 1,4,5-trisphosphate receptor; PIP2: Phosphatidylinositol 4,5-bisphosphate; PLC: Phospholipase C.
Paper: In vivo astrocytic Ca2+ signaling in health and brain disorders. Shinghua Ding. Future Neurol. ;8(5):529-554. PMC3873150, Figure 2
Pathway figure: In vivo astrocytic Ca2+ signaling in health and brain disorders.
